Relations between molecules in a Homo sapiens pathway from KEGG.
These relations were computed from reaction records, so a cited paper may support only one of the underlying steps.

- B3GALT6 catalyses a step that precedes the step catalysed by B3GAT2 [PMID 9506957, 10783264, 11551958, 12512856, 12522689]; CHPF2, CHSY1, CSGALNACT2.
- B3GAT2 catalyses a step that precedes the step catalysed by CHPF2, CHSY1; CSGALNACT2 [PMID 9506957, 10783264, 11788602, 12163485, 12446672, 12512856 and 1 more].
- B4GALT7 catalyses a step that precedes the step catalysed by B3GALT6 [PMID 1073568, 10438455, 11551958, 12512856]; CHPF2, CHSY1, CSGALNACT2.
- CHPF2 catalyses a step that precedes the step catalysed by B3GAT2; CHSY1, CSGALNACT2 [PMID 11514575, 11788602, 12145278, 12163485, 12446672, 12512856 and 3 more].
- CHSY1 catalyses a step that precedes the step catalysed by CHPF2; CSGALNACT2 [PMID 11514575, 11788602, 12145278, 12163485, 12446672, 12512856 and 3 more].
- CSGALNACT2 catalyses a step that precedes the step catalysed by CHPF2, CHSY1.
- Each of XYLT1, XYLT2 catalyses a step that precedes the step catalysed by B4GALT7, CHPF2, CHSY1, CSGALNACT2.
- UDP-N-acetylgalactosamine is consumed under control of CHSY1, CSGALNACT2.
- Each of UDP-D-galactose, UDP-alpha-D-galactose is consumed under control of B3GALT6, B4GALT7.
- beta-D-GlcpA-(1->3)-beta-D-Galp-(1->3)-beta-D-Galp-(1->4)-beta-D-Xylp is consumed under control of CSGALNACT2.
- Each of UDP-alpha-D-xylose, Protein serine is consumed under control of XYLT1, XYLT2.
- UDP-alpha-D-glucuronic acid is consumed under control of B3GAT2, CHPF2.
- (2S)-2-hydroxy monocarboxylic acid is consumed under control of CHPF2, CHSY1.
- cystine is consumed under control of CHSY1.
- UDP is consumed under control of CHPF2, CHSY1, CSGALNACT2.
- Gal-Xyl-Ser (linker glycan) is consumed under control of B3GALT6.
- beta-D-xylose is consumed under control of B4GALT7.
- Gal-Gal-Xyl-Ser (linker glycan) is consumed under control of B3GAT2.
- UDP-N-acetylgalactosamine is used to produce UDP, cystine.
- Each of UDP-D-galactose, UDP-alpha-D-galactose is used to produce Gal-Gal-Xyl-Ser (linker glycan), Gal-Xyl-Ser (linker glycan), UDP.
- beta-D-GlcpA-(1->3)-beta-D-Galp-(1->3)-beta-D-Galp-(1->4)-beta-D-Xylp is used to produce UDP.
- Each of UDP-alpha-D-xylose, Protein serine is used to produce UDP, beta-D-xylose.
- UDP-alpha-D-glucuronic acid is used to produce (2S)-2-hydroxy monocarboxylic acid, UDP, beta-D-GlcpA-(1->3)-beta-D-Galp-(1->3)-beta-D-Galp-(1->4)-beta-D-Xylp.
- (2S)-2-hydroxy monocarboxylic acid is used to produce UDP, UDP-alpha-D-glucuronic acid, cystine.
- cystine is used to produce (2S)-2-hydroxy monocarboxylic acid, UDP-N-acetylgalactosamine.
- UDP is used to produce (2S)-2-hydroxy monocarboxylic acid, UDP-N-acetylgalactosamine, UDP-alpha-D-glucuronic acid, beta-D-GlcpA-(1->3)-beta-D-Galp-(1->3)-beta-D-Galp-(1->4)-beta-D-Xylp.
- Gal-Xyl-Ser (linker glycan) is used to produce Gal-Gal-Xyl-Ser (linker glycan), UDP.
- beta-D-xylose is used to produce Gal-Xyl-Ser (linker glycan), UDP.
- Gal-Gal-Xyl-Ser (linker glycan) is used to produce UDP, beta-D-GlcpA-(1->3)-beta-D-Galp-(1->3)-beta-D-Galp-(1->4)-beta-D-Xylp.
- B3GALT6 controls production of Gal-Gal-Xyl-Ser (linker glycan), UDP.
- B3GAT2 controls production of UDP, beta-D-GlcpA-(1->3)-beta-D-Galp-(1->3)-beta-D-Galp-(1->4)-beta-D-Xylp.
- B4GALT7 controls production of Gal-Xyl-Ser (linker glycan), UDP.
- CHPF2 controls production of (2S)-2-hydroxy monocarboxylic acid, UDP, UDP-alpha-D-glucuronic acid.
- CHSY1 controls production of (2S)-2-hydroxy monocarboxylic acid, UDP, UDP-N-acetylgalactosamine, cystine.
- CSGALNACT2 controls production of UDP, UDP-N-acetylgalactosamine, beta-D-GlcpA-(1->3)-beta-D-Galp-(1->3)-beta-D-Galp-(1->4)-beta-D-Xylp.
- Each of XYLT1, XYLT2 controls production of UDP, beta-D-xylose.
- UDP-N-acetylgalactosamine reacts with (2S)-2-hydroxy monocarboxylic acid, beta-D-GlcpA-(1->3)-beta-D-Galp-(1->3)-beta-D-Galp-(1->4)-beta-D-Xylp.
- UDP-D-galactose reacts with Gal-Xyl-Ser (linker glycan), UDP-alpha-D-galactose, beta-D-xylose.
- UDP-alpha-D-xylose reacts with Protein serine.
- UDP-alpha-D-glucuronic acid reacts with Gal-Gal-Xyl-Ser (linker glycan).
- Each of (2S)-2-hydroxy monocarboxylic acid, cystine reacts with UDP.
- Each of Gal-Xyl-Ser (linker glycan), beta-D-xylose reacts with UDP-alpha-D-galactose.

Genes (8): B3GALT6, B3GAT2, B4GALT7, CHPF2, CHSY1, CSGALNACT2, XYLT1, XYLT2
Small molecules (13): Gal-Gal-Xyl-Ser (linker glycan); (2S)-2-hydroxy monocarboxylic acid; Gal-Xyl-Ser (linker glycan); Protein serine; UDP; UDP-D-galactose; UDP-N-acetylgalactosamine; UDP-alpha-D-galactose; UDP-alpha-D-glucuronic acid; UDP-alpha-D-xylose; beta-D-GlcpA-(1->3)-beta-D-Galp-(1->3)-beta-D-Galp-(1->4)-beta-D-Xylp; beta-D-xylose; cystine

Pathway: Glycosaminoglycan biosynthesis - chondroitin sulfate
Linked maps: Glycosaminoglycan biosynthesis - heparan sulfate